prostaglandin G2
Rattus norvegicus, Comparative Toxicogenomics Database, MeSH C038291

Effects on cell and tissue processes:
- [ammonium 2,3,3,3-tetrafluoro-2-(heptafluoropropoxy)-propanoate affects prostaglandin metabolic process] which results in decreased abundance of prostaglandin G2, in Liver (PMID 38583503)
